Pathway: IMP biosynthesis via de novo pathway
Organism: Agathobacter rectalis (strain ATCC 33656 / DSM 3377 / JCM 17463 / KCTC 5835 / VPI 0990) (Eubacterium rectale)

Class: Purine metabolism

Sub-pathway: 5-amino-1-(5-phospho-D-ribosyl)imidazole from N(2)-formyl-N(1)-(5-phospho-D-ribosyl)glycinamide
Step 2 of 2: Phosphoribosylformylglycinamidine cyclo-ligase, gene purM (EUBREC_1125), UniProt C4ZH75, EC 6.3.3.1
  2-formamido-N(1)-(5-O-phospho-beta-D-ribosyl)acetamidine + ATP = 5-amino-1-(5-phospho-beta-D-ribosyl)imidazole + ADP + phosphate + H(+) [RHEA:23032]
  Location: Cytoplasm
  Evidence for the pathway: by sequence model
